Glycolysis in Bacillus cytotoxicus (strain DSM 22905 / CIP 110041 / 391-98 / NVH 391-98)

Class: Carbohydrate degradation

Sub-pathway: D-glyceraldehyde 3-phosphate and glycerone phosphate from D-glucose
Step 2 of 4: Glucose-6-phosphate isomerase, gene pgi (Bcer98_3509), UniProt A7GUA6, EC 5.3.1.9
  alpha-D-glucose 6-phosphate = beta-D-fructose 6-phosphate [RHEA:11816]
  Location: Cytoplasm
  Function: Catalyzes the reversible isomerization of glucose-6-phosphate to fructose-6-phosphate.
  Evidence for the pathway: by sequence model
Step 3 of 4: ATP-dependent 6-phosphofructokinase, gene pfkA (Bcer98_3283), UniProt A7GTP4, EC 2.7.1.11
  beta-D-fructose 6-phosphate + ATP = beta-D-fructose 1,6-bisphosphate + ADP + H(+) [RHEA:16109]
  Cofactors: Mg(2+)
  Regulation: Allosterically activated by ADP and other diphosphonucleosides, and allosterically inhibited by phosphoenolpyruvate.
  Location: Cytoplasm
  Evidence for the pathway: by sequence model

Sub-pathway: D-glyceraldehyde 3-phosphate from glycerone phosphate
Step 1 of 1: Triosephosphate isomerase, gene tpiA (Bcer98_3680), UniProt A7GUR9, EC 5.3.1.1
  D-glyceraldehyde 3-phosphate = dihydroxyacetone phosphate [RHEA:18585]
  Location: Cytoplasm
  Function: Involved in the gluconeogenesis. Catalyzes stereospecifically the conversion of dihydroxyacetone phosphate (DHAP) to D-glyceraldehyde-3-phosphate (G3P).
  Evidence for the pathway: by sequence model

Sub-pathway: pyruvate from D-glyceraldehyde 3-phosphate
Step 2 of 5: Phosphoglycerate kinase, gene pgk (Bcer98_3681), UniProt A7GUS0, EC 2.7.2.3
  (2R)-3-phosphoglycerate + ATP = (2R)-3-phospho-glyceroyl phosphate + ADP [RHEA:14801]
  Location: Cytoplasm
  Evidence for the pathway: by sequence model
Step 3 of 5: 2,3-bisphosphoglycerate-dependent phosphoglycerate mutase, gene gpmA (Bcer98_1794), UniProt A7GPN5, EC 5.4.2.11
  (2R)-2-phosphoglycerate = (2R)-3-phosphoglycerate [RHEA:15901]
  Function: Catalyzes the interconversion of 2-phosphoglycerate and 3-phosphoglycerate.
  Evidence for the pathway: by sequence model
Step 3 of 5: 2,3-bisphosphoglycerate-independent phosphoglycerate mutase, gene gpmI (Bcer98_3679), UniProt A7GUR8, EC 5.4.2.12
  (2R)-2-phosphoglycerate = (2R)-3-phosphoglycerate [RHEA:15901]
  Cofactors: Mn(2+)
  Function: Essential for rapid growth and for sporulation. Catalyzes the interconversion of 2-phosphoglycerate and 3-phosphoglycerate.
  Evidence for the pathway: by sequence model
Step 4 of 5: Enolase, gene eno (Bcer98_3678), UniProt A7GUR7, EC 4.2.1.11
  (2R)-2-phosphoglycerate = phosphoenolpyruvate + H2O [RHEA:10164]
  Cofactors: Mg(2+)
  Location: Cytoplasm. Secreted. Cell surface
  Evidence for the pathway: by sequence model
